IgA-specific metalloendopeptidase
KEGG ortholog K01390
Symbol: iga
EC: 3.4.24.13
